Reaction: Hydrogenobyrinate = H(+) + precorrin-8X
Mass and charge balanced.
Compounds:
- Hydrogenobyrinate (MNXM1371093; seedM:cpd03832), C45H54N4O14, charge -6, SMILES CC1=C2[NH+]=C(C=C3N/C(=C(/C)C4=N[C@@](C)([C@@H]5N=C1[C@](C)(CCC(=O)[O-])[C@H]5CC(=O)[O-])[C@@](C)(CC(=O)[O-])[C@@H]4CCC(=O)[O-])[C@@](C)(CC(=O)[O-])[C@@H]3CCC(=O)[O-])C(C)(C)[C@@H]2CCC(=O)[O-]
- H(+) (MNXM1; mnx:PROTON), H, charge 1, SMILES [H+]
- precorrin-8X (MNXM728587; chebi:58581), C45H53N4O14, charge -7, SMILES CC1=C(CCC(=O)[O-])C2=N[C@@]1(C)CC1=N/C(=C(/C)C3=N[C@@](C)([C@@H]4N=C(C2C)[C@](C)(CCC(=O)[O-])[C@H]4CC(=O)[O-])[C@@](C)(CC(=O)[O-])[C@@H]3CCC(=O)[O-])[C@@](C)(CC(=O)[O-])[C@@H]1CCC(=O)[O-]

The same reaction in each source database:
- ModelSEED: 3 H+ + Precorrin 8 = Hydrogenobyrinate

Names: Precorrin 8X 11,12-methylmutase; R05177; hydrogenobyrinic acid-binding protein; precorrin 8X 11,12-methylmutase; precorrin isomerase; precorrin-8X 11,12-methylmutase; precorrin-8X methylmutase
EC numbers: 5.4.1.2 (Transferred entry: 5.4.99.61); 5.4.99.61 (precorrin-8X methylmutase)
Source identifiers: ModelSEED rxn03512
MetaNetX MNXR198164
